One subsystem of OptFlux repository model iSR432, a genome-scale metabolic model of an organism that the file does not name: 3 reactions.

reaction | equation | compartment | EC | gene rule | PMID
glutamatedehydrogenase(NADP) | glu-L + H2O + Nicotinamide adenine dinucleotide phosphate <=> 2-Oxoglutarate + H+ + Nicotinamide adenine dinucleotide phosphate - reduced + Ammonium | cytosol | 1.4.1.4 | - | -
glutamatesynthase(NADPH) | 2-Oxoglutarate + gln-L + H+ + Nicotinamide adenine dinucleotide phosphate - reduced => 2 glu-L + Nicotinamide adenine dinucleotide phosphate | cytosol | 1.4.1.13 | - | -
glutaminesynthetase | ATP C10H12N5O13P3 + glu-L + Ammonium => ADP C10H12N5O10P2 + gln-L + H+ + Phosphate | cytosol | 6.3.1.2 | - | -

Subsystem: glutamate metabolism